# Signaling by Serotonin
Organism: Homo sapiens
Source: CellPhoneDB v5

Ligand -> receptor pairs (+ joins subunits):
- 5-HT (made or released through TPH1+SLC18A1) -> HTR3A+HTR3B+HTR3C+HTR3D+HTR3E (ligand-receptor)
- 5-HT (made or released through TPH1+SLC18A1) -> HTR1A (ligand-receptor)
- 5-HT (made or released through TPH1+SLC18A1) -> HTR1D (ligand-receptor)
- 5-HT (made or released through TPH1+SLC18A1) -> HTR1B (ligand-receptor)
- 5-HT (made or released through TPH1+SLC18A1) -> HTR2A (ligand-receptor)
- 5-HT (made or released through TPH1+SLC18A1) -> HTR2C (ligand-receptor)
- 5-HT (made or released through TPH1+SLC18A1) -> HTR1E (ligand-receptor)
- 5-HT (made or released through TPH1+SLC18A1) -> HTR1F (ligand-receptor)
- 5-HT (made or released through TPH1+SLC18A1) -> HTR7 (ligand-receptor)
- 5-HT (made or released through TPH1+SLC18A1) -> HTR2B (ligand-receptor)
- 5-HT (made or released through TPH1+SLC18A1) -> HTR5A (ligand-receptor)
- 5-HT (made or released through TPH1+SLC18A1) -> HTR6 (ligand-receptor)
- 5-HT (made or released through TPH1+SLC18A1) -> HTR4 (ligand-receptor)
- 5-HT (made or released through TPH1+SLC18A2) -> HTR3A+HTR3B+HTR3C+HTR3D+HTR3E (ligand-receptor)
- 5-HT (made or released through TPH1+SLC18A2) -> HTR1A (ligand-receptor)
- 5-HT (made or released through TPH1+SLC18A2) -> HTR1D (ligand-receptor)
- 5-HT (made or released through TPH1+SLC18A2) -> HTR1B (ligand-receptor)
- 5-HT (made or released through TPH1+SLC18A2) -> HTR2A (ligand-receptor)
- 5-HT (made or released through TPH1+SLC18A2) -> HTR2C (ligand-receptor)
- 5-HT (made or released through TPH1+SLC18A2) -> HTR1E (ligand-receptor)
- 5-HT (made or released through TPH1+SLC18A2) -> HTR1F (ligand-receptor)
- 5-HT (made or released through TPH1+SLC18A2) -> HTR7 (ligand-receptor)
- 5-HT (made or released through TPH1+SLC18A2) -> HTR2B (ligand-receptor)
- 5-HT (made or released through TPH1+SLC18A2) -> HTR5A (ligand-receptor)
- 5-HT (made or released through TPH1+SLC18A2) -> HTR6 (ligand-receptor)
- 5-HT (made or released through TPH1+SLC18A2) -> HTR4 (ligand-receptor)
- 5-HT (made or released through TPH1+SLC6A4) -> HTR3A+HTR3B+HTR3C+HTR3D+HTR3E (ligand-receptor)
- 5-HT (made or released through TPH1+SLC6A4) -> HTR1A (ligand-receptor)
- 5-HT (made or released through TPH1+SLC6A4) -> HTR1D (ligand-receptor)
- 5-HT (made or released through TPH1+SLC6A4) -> HTR1B (ligand-receptor)
- 5-HT (made or released through TPH1+SLC6A4) -> HTR2A (ligand-receptor)
- 5-HT (made or released through TPH1+SLC6A4) -> HTR2C (ligand-receptor)
- 5-HT (made or released through TPH1+SLC6A4) -> HTR1E (ligand-receptor)
- 5-HT (made or released through TPH1+SLC6A4) -> HTR1F (ligand-receptor)
- 5-HT (made or released through TPH1+SLC6A4) -> HTR7 (ligand-receptor)
- 5-HT (made or released through TPH1+SLC6A4) -> HTR2B (ligand-receptor)
- 5-HT (made or released through TPH1+SLC6A4) -> HTR5A (ligand-receptor)
- 5-HT (made or released through TPH1+SLC6A4) -> HTR6 (ligand-receptor)
- 5-HT (made or released through TPH1+SLC6A4) -> HTR4 (ligand-receptor)
- 5-HT (made or released through TPH2+SLC18A1) -> HTR3A+HTR3B+HTR3C+HTR3D+HTR3E (ligand-receptor)
- 5-HT (made or released through TPH2+SLC18A1) -> HTR1A (ligand-receptor)
- 5-HT (made or released through TPH2+SLC18A1) -> HTR1D (ligand-receptor)
- 5-HT (made or released through TPH2+SLC18A1) -> HTR1B (ligand-receptor)
- 5-HT (made or released through TPH2+SLC18A1) -> HTR2A (ligand-receptor)
- 5-HT (made or released through TPH2+SLC18A1) -> HTR2C (ligand-receptor)
- 5-HT (made or released through TPH2+SLC18A1) -> HTR1E (ligand-receptor)
- 5-HT (made or released through TPH2+SLC18A1) -> HTR1F (ligand-receptor)
- 5-HT (made or released through TPH2+SLC18A1) -> HTR7 (ligand-receptor)
- 5-HT (made or released through TPH2+SLC18A1) -> HTR2B (ligand-receptor)
- 5-HT (made or released through TPH2+SLC18A1) -> HTR5A (ligand-receptor)
- 5-HT (made or released through TPH2+SLC18A1) -> HTR6 (ligand-receptor)
- 5-HT (made or released through TPH2+SLC18A1) -> HTR4 (ligand-receptor)
- 5-HT (made or released through TPH2+SLC18A2) -> HTR3A+HTR3B+HTR3C+HTR3D+HTR3E (ligand-receptor)
- 5-HT (made or released through TPH2+SLC18A2) -> HTR1A (ligand-receptor)
- 5-HT (made or released through TPH2+SLC18A2) -> HTR1D (ligand-receptor)
- 5-HT (made or released through TPH2+SLC18A2) -> HTR1B (ligand-receptor)
- 5-HT (made or released through TPH2+SLC18A2) -> HTR2A (ligand-receptor)
- 5-HT (made or released through TPH2+SLC18A2) -> HTR2C (ligand-receptor)
- 5-HT (made or released through TPH2+SLC18A2) -> HTR1E (ligand-receptor)
- 5-HT (made or released through TPH2+SLC18A2) -> HTR1F (ligand-receptor)
- 5-HT (made or released through TPH2+SLC18A2) -> HTR7 (ligand-receptor)
- 5-HT (made or released through TPH2+SLC18A2) -> HTR2B (ligand-receptor)
- 5-HT (made or released through TPH2+SLC18A2) -> HTR5A (ligand-receptor)
- 5-HT (made or released through TPH2+SLC18A2) -> HTR6 (ligand-receptor)
- 5-HT (made or released through TPH2+SLC18A2) -> HTR4 (ligand-receptor)
- 5-HT (made or released through TPH2+SLC6A4) -> HTR3A+HTR3B+HTR3C+HTR3D+HTR3E (ligand-receptor)
- 5-HT (made or released through TPH2+SLC6A4) -> HTR1A (ligand-receptor)
- 5-HT (made or released through TPH2+SLC6A4) -> HTR1D (ligand-receptor)
- 5-HT (made or released through TPH2+SLC6A4) -> HTR1B (ligand-receptor)
- 5-HT (made or released through TPH2+SLC6A4) -> HTR2A (ligand-receptor)
- 5-HT (made or released through TPH2+SLC6A4) -> HTR2C (ligand-receptor)
- 5-HT (made or released through TPH2+SLC6A4) -> HTR1E (ligand-receptor)
- 5-HT (made or released through TPH2+SLC6A4) -> HTR1F (ligand-receptor)
- 5-HT (made or released through TPH2+SLC6A4) -> HTR7 (ligand-receptor)
- 5-HT (made or released through TPH2+SLC6A4) -> HTR2B (ligand-receptor)
- 5-HT (made or released through TPH2+SLC6A4) -> HTR5A (ligand-receptor)
- 5-HT (made or released through TPH2+SLC6A4) -> HTR6 (ligand-receptor)
- 5-HT (made or released through TPH2+SLC6A4) -> HTR4 (ligand-receptor)

Ligand-side genes: SLC18A1 (Chromaffin granule amine transporter); SLC18A2 (Synaptic vesicular amine transporter); SLC6A4 (Sodium-dependent serotonin transporter); TPH1 (Tryptophan 5-hydroxylase 1); TPH2 (Tryptophan 5-hydroxylase 2)
Receptor genes: HTR1A (5-hydroxytryptamine receptor 1A); HTR1B (5-hydroxytryptamine receptor 1B); HTR1D (5-hydroxytryptamine receptor 1D); HTR1E (5-hydroxytryptamine receptor 1E); HTR1F (5-hydroxytryptamine receptor 1F); HTR2A (5-hydroxytryptamine receptor 2A); HTR2B (5-hydroxytryptamine receptor 2B); HTR2C (5-hydroxytryptamine receptor 2C); HTR3A (5-hydroxytryptamine receptor 3A); HTR3B (5-hydroxytryptamine receptor 3B); HTR3C (5-hydroxytryptamine receptor 3C); HTR3D (5-hydroxytryptamine receptor 3D); HTR3E (5-hydroxytryptamine receptor 3E); HTR4 (5-hydroxytryptamine receptor 4); HTR5A (5-hydroxytryptamine receptor 5A); HTR6 (5-hydroxytryptamine receptor 6); HTR7 (5-hydroxytryptamine receptor 7)